CHMP1A: pathway-derived functional interactions
Reactome functional interaction network. Organism: Homo sapiens.

- CHMP1A is functionally linked, without direction, to [same complex, same reaction] CHMP2A, CHMP2B, CHMP3, CHMP4A, CHMP4B, CHMP4C, CHMP6, CHMP7, MVB12A, MVB12B, SNF8, TSG101, UBAP1, VPS25, VPS28, VPS36, VPS37A, VPS37B, VPS37C, VPS37D.
- CHMP1A is functionally linked, without direction, to [same complex, shared input] VPS4A.